MIR6761 (Homo sapiens): relations recorded in Comparative Toxicogenomics Database

MIR6761 is affected by sodium arsenite [PMID 34032870].